TOP2B
Type: protein
Organism: Homo sapiens
Identifier: Q02880
Protein name: DNA topoisomerase 2-beta

Targets:
TOP2B down-regulates Survival (phenotype) (indirect). PMID 24463367
TOP2B increases the expression of CDH13 by transcriptional regulation (indirect). PMID 24463367
TOP2B increases the expression of DAB1 by transcriptional regulation (indirect). PMID 24463367
TOP2B increases the expression of EPHA7 by transcriptional regulation (indirect). PMID 24463367
TOP2B increases the expression of PBX3 by transcriptional regulation (indirect). PMID 24463367
TOP2B increases the expression of RELN by transcriptional regulation (indirect). PMID 24463367
TOP2B increases the expression of SST by transcriptional regulation (indirect). PMID 24463367